A drug group

Name of this drug group: Montirelin
KEGG drug group DG01347

Members
D02588  Montirelin (INN)
D09845  Montirelin hydrate (JAN)
